Compound: 2-Oxo-10-methylthiodecanoic acid
KEGG compound C17232
Also called: 10-Methylthio-2-decanoic acid

Properties
- Formula: C11H20O3S
- Exact mass: 232.1133
- Mol weight: 232.34

Reactions
- 3-(7'-Methylthio)heptylmalic acid + NAD+ <=> 2-Oxo-10-methylthiodecanoic acid + CO2 + NADH + H+ (R08646, EC 1.1.1.-)
- 2-Oxo-10-methylthiodecanoic acid + L-Amino acid <=> Hexahomomethionine + 2-Oxo acid (R08647, EC 2.6.1.-)

Pathways
- 2-Oxocarboxylic acid metabolism (map01210)

Classification
- Lipids > FA  Fatty acyls > FA01 Fatty Acids and Conjugates > FA0106 Oxo fatty acids

Cross-references
- PubChem: 96023640
- KNApSAcK: C00007651
- NIKKAJI: J2.806.179J
